WDR6: innate immunity interactions
Curated in InnateDB. Organism: Homo sapiens.

- ELANE interacts with WDR6 (physical association). two hybrid, PMID 19506020